Triacylglycerol (16:0/18:1(11Z)/18:3(5Z,9Z,12Z)) (cpd30567) in ModelSEED biochemistry

Formed in:
- 1,2-Diacyl-sn-glycerol (1-hexadecanoyl,2-(11Z)-octadecenoyl, 16:0/18:1(11Z)) + pinolenyl-coa <=> CoA + Triacylglycerol (16:0/18:1(11Z)/18:3(5Z,9Z,12Z)) (rxn34803)
Consumed in:
- H2O + Triacylglycerol (16:0/18:1(11Z)/18:3(5Z,9Z,12Z)) <=> H+ + 1,2-Diacyl-sn-glycerol (1-hexadecanoyl,2-(11Z)-octadecenoyl, 16:0/18:1(11Z)) + pinolenic acid (18:3(5Z,9Z,12Z)) (rxn35097)